MNXR107793: vanillyl alcohol:oxygen oxidoreductase

Reaction: 4-hydroxy-3-methoxy-benzenemethanol + O2 = H2O2 + vanillin
Mass and charge balanced.
Compounds:
- 4-hydroxy-3-methoxy-benzenemethanol (MNXM4130; chebi:18353), C8H10O3, charge 0, SMILES COC1=CC(CO)=CC=C1O
- O2 (MNXM735438; chebi:15379), O2, charge 0, SMILES O=O
- H2O2 (MNXM732620; chebi:16240), H2O2, charge 0, SMILES [H]OO[H]
- vanillin (MNXM754; chebi:18346), C8H8O3, charge 0, SMILES COC1=CC(C=O)=CC=C1O
EC numbers: 1.1.3.38 (vanillyl-alcohol oxidase)

The same reaction in each source database:
- KEGG R02877 (vanillyl alcohol:oxygen oxidoreductase): Vanillyl alcohol + Oxygen <=> 4-Hydroxy-3-methoxy-benzaldehyde + Hydrogen peroxide
- MetaCyc 1.1.3.38-RXN: dioxygen + vanillyl alcohol => vanillin + hydrogen peroxide
- Rhea 10036: 4-hydroxy-3-methoxy-benzenemethanol + O2 = vanillin + H2O2
- SABIO-RK 2739: O2 + 4-Hydroxy-3-methoxy-benzenemethanol = H2O2 + 4-Hydroxy-3-methoxy-benzaldehyde
- ModelSEED rxn02065 (Vanillyl alcohol:oxygen oxidoreductase; 4-hydroxy-2-methoxybenzyl alcohol oxidase; R02877; vanillyl alcohol:oxygen oxidoreductase; vanillyl-alcohol oxidase): O2 + Vanillyl alcohol = H2O2 + Vanillin
